Glutamate metabolism;Nitrogen metabolism;Arginine and proline metabolism in Chlamydomonas reinhardtii
Subsystem of iRC1080, a genome-scale metabolic model of Chlamydomonas reinhardtii. It holds 2 reactions.

1. Glutamate dehydrogenase (GDH), EC 1.4.1.3, 1.4.1.2, 1.4.1.4
   L-Glutamate + H2O + NAD+ => 2-Oxoglutarate + H+ + NADH + Ammonium  (chloroplast)
   Rhea 15135, 15136; KEGG R00243; MetaNetX MNXR100085

2. Glutamate dehydrogenase [NAD(P)+] (GDH_nadp), EC 1.4.1.13, 1.4.1.3, 1.4.1.4
   L-Glutamate + H2O + NADP+ => 2-Oxoglutarate + H+ + NADPH + Ammonium  (chloroplast)
   Rhea 11613, 11614; KEGG R00248; MetaNetX MNXR100086